IMP biosynthesis via de novo pathway in Ruegeria sp. (strain TM1040) (Silicibacter sp.)

Class: Purine metabolism

Sub-pathway: 5-amino-1-(5-phospho-D-ribosyl)imidazole from N(2)-formyl-N(1)-(5-phospho-D-ribosyl)glycinamide
Step 1 of 2: Phosphoribosylformylglycinamidine synthase subunit PurL, gene purL (TM1040_1118), UniProt Q1GHL5, EC 6.3.5.3
  N(2)-formyl-N(1)-(5-phospho-beta-D-ribosyl)glycinamide + L-glutamine + ATP + H2O = 2-formamido-N(1)-(5-O-phospho-beta-D-ribosyl)acetamidine + L-glutamate + ADP + phosphate + H(+) [RHEA:17129]
  Location: Cytoplasm
  Function: Part of the phosphoribosylformylglycinamidine synthase complex involved in the purines biosynthetic pathway. Catalyzes the ATP-dependent conversion of formylglycinamide ribonucleotide (FGAR) and glutamine to yield formylglycinamidine ribonucleotide (FGAM) and glutamate. The FGAM synthase complex is composed of three subunits. PurQ produces an ammonia molecule by converting glutamine to glutamate. PurL transfers the ammonia molecule to FGAR to form FGAM in an ATP-dependent manner. PurS interacts with PurQ and PurL and is thought to assist in the transfer of the ammonia molecule from PurQ to PurL.
  Evidence for the pathway: by sequence model
Step 1 of 2: Phosphoribosylformylglycinamidine synthase subunit PurQ, gene purQ (TM1040_1463), UniProt Q1GGM0, EC 6.3.5.3, 3.5.1.2
  N(2)-formyl-N(1)-(5-phospho-beta-D-ribosyl)glycinamide + L-glutamine + ATP + H2O = 2-formamido-N(1)-(5-O-phospho-beta-D-ribosyl)acetamidine + L-glutamate + ADP + phosphate + H(+) [RHEA:17129]
  L-glutamine + H2O = L-glutamate + NH4(+) [RHEA:15889]
  Location: Cytoplasm
  Function: Part of the phosphoribosylformylglycinamidine synthase complex involved in the purines biosynthetic pathway. Catalyzes the ATP-dependent conversion of formylglycinamide ribonucleotide (FGAR) and glutamine to yield formylglycinamidine ribonucleotide (FGAM) and glutamate. The FGAM synthase complex is composed of three subunits. PurQ produces an ammonia molecule by converting glutamine to glutamate. PurL transfers the ammonia molecule to FGAR to form FGAM in an ATP-dependent manner. PurS interacts with PurQ and PurL and is thought to assist in the transfer of the ammonia molecule from PurQ to PurL.
  Evidence for the pathway: by sequence model
Step 2 of 2: Phosphoribosylformylglycinamidine cyclo-ligase, gene purM (TM1040_1476), UniProt Q1GGK7, EC 6.3.3.1
  2-formamido-N(1)-(5-O-phospho-beta-D-ribosyl)acetamidine + ATP = 5-amino-1-(5-phospho-beta-D-ribosyl)imidazole + ADP + phosphate + H(+) [RHEA:23032]
  Location: Cytoplasm
  Evidence for the pathway: by sequence model

Sub-pathway: 5-formamido-1-(5-phospho-D-ribosyl)imidazole-4-carboxamide from 5-amino-1-(5-phospho-D-ribosyl)imidazole-4-carboxamide (10-formyl THF route)
Step 1 of 1: Bifunctional purine biosynthesis protein PurH, gene purH (TM1040_0091), UniProt Q1GKJ2, EC 2.1.2.3, 3.5.4.10
  (6R)-10-formyltetrahydrofolate + 5-amino-1-(5-phospho-beta-D-ribosyl)imidazole-4-carboxamide = 5-formamido-1-(5-phospho-D-ribosyl)imidazole-4-carboxamide + (6S)-5,6,7,8-tetrahydrofolate [RHEA:22192]
  IMP + H2O = 5-formamido-1-(5-phospho-D-ribosyl)imidazole-4-carboxamide [RHEA:18445]
  Evidence for the pathway: by sequence model

Sub-pathway: IMP from 5-formamido-1-(5-phospho-D-ribosyl)imidazole-4-carboxamide
Step 1 of 1: Bifunctional purine biosynthesis protein PurH, gene purH (TM1040_0091), UniProt Q1GKJ2, EC 2.1.2.3, 3.5.4.10
  (6R)-10-formyltetrahydrofolate + 5-amino-1-(5-phospho-beta-D-ribosyl)imidazole-4-carboxamide = 5-formamido-1-(5-phospho-D-ribosyl)imidazole-4-carboxamide + (6S)-5,6,7,8-tetrahydrofolate [RHEA:22192]
  IMP + H2O = 5-formamido-1-(5-phospho-D-ribosyl)imidazole-4-carboxamide [RHEA:18445]
  Evidence for the pathway: by sequence model
